Reaction: H(+) + jasmonate + O2 + NADPH = NADP(+) + (1R,2R)-12-hydroxyjasmonate + H2O
Mass and charge balanced.

The same reaction in each source database:
- KEGG: (-)-Jasmonic acid + NADPH + H+ + Oxygen <=> trans-12-Hydroxyjasmonic acid + NADP+ + H2O
- MetaCyc: (-)-jasmonate + dioxygen + NADPH + H+ => trans-tuberonic acid + NADP+ + H2O
- Rhea: jasmonate + NADPH + O2 + H(+) = (1R,2R)-12-hydroxyjasmonate + NADP(+) + H2O
- ModelSEED: NADPH + O2 + H+ + Jasmonate = H2O + NADP + E-12-hydroxyjasmonate

Names: jasmonate,NADPH:oxygen oxidoreductase (12-hydroxylating); jasmomic acid 12-hydroxylase
EC numbers: 1.14.13.228 (jasmomic acid 12-hydroxylase)
Source identifiers: KEGG R11446, MetaCyc RXN-10450, Rhea 49984, ModelSEED rxn48336
MetaNetX MNXR114741
